Impaired hepatic insulin signalling in PON2-deficient mice: a novel role for the PON2/apoE axis on the macrophage inflammatory response
Impaired hepatic insulin signalling in PON2-deficient mice: a novel role for the PON2/apoE axis on the macrophage inflammatory response. Noam Bourquard, et al. Biochem J. ;436(1):91-100. PMC3743554, F6

We show that factors secreted from activated macrophages from PON2-def mice are sufficient to modulate insulin signalling in hepatocytes by eliciting inhibitory serine phosphorylation (Ser-P) of IRS-1. Impaired insulin signalling in macrophages from PON2-def mice was associated with an increased production of ROS, NO, ONOO− and expression of pro-inflammatory cytokines (A). Despite a corresponding increase in intracellular ROS production in macrophages from PON2-def/apoE−/− mice, we observed a significant decrease in the expression of pro-inflammatory cytokines associated with reduced serine phosphorylation and improved tyrosine phosphorylation (Tyr-P) of hepatic IRS-1, relative to apoE −/− littermate controls. Evidence suggests the influence of decreased cellular ONOO− content on NF-κB pathway activation in macrophages from combined PON2-def/apoE−/− mice (B). IKK, inhibitor of NF-κB kinase; JNK, c-Jun N-terminal kinase.

Text mining of the figure suggests these Homo sapiens genes: TYR, TYRP1, NFKB1, TNF, RELA, NFKB2, IRS1, RELB, REL
